A mathematical model

Component wal_environment
  values: C_m = 1 microF per cm2, gam = 4.8, R_a = 150 ohm cm2, tsi = 1e-06 centi metre, tsi2 = 0.0025 centi metre, tsi3 = 0.0005 centi metre, FF = 96485 C per mol, tau_K = 350 millisecond, tau_Na = 350 millisecond, f_T = 0.0032, tau_Na2 = 21875 millisecond, I_K_rest = 1.02 microA per cm2, I_Na_rest = -1.29 microA per cm2, alpha_h_bar = 0.0081 per millisecond, alpha_m_bar = 0.288 per millisecond per millivolt, alpha_n_bar = 0.0131 per millisecond per millivolt, beta_h_bar = 4.38 per millisecond, beta_m_bar = 1.38 per millisecond, beta_n_bar = 0.067 per millisecond, V_m = -46 millivolt, V_n = -40 millivolt, V_h = -45 millivolt, V_a = 70 millivolt, V_S_inf = -78 millivolt, V_h_K_inf = -40 millivolt, A_a = 150 millivolt, A_S_inf = 5.8 millivolt, A_h_K_inf = 7.5 millivolt, K_alpha_h = 14.7 millivolt, K_beta_h = 9 millivolt, K_alpha_m = 10 millivolt, K_alpha_n = 7 millivolt, K_beta_m = 18 millivolt, K_beta_n = 40 millivolt, RR = 8314.41 milliJ per degreeK per mol, TT = 293 degreeK, g_Cl_bar = 19.65 milliS per cm2, g_K_bar = 64.8 milliS per cm2, g_Na_bar = 804 milliS per cm2, G_K = 11.1 milliS per cm2, del = 0.4, K_K = 950 milliM2, K_S = 1 milliM2, K_m_K = 1 milliM, K_m_Na = 13 milliM, S_i = 10 milliM, J_NaK_bar = 0.00175 micro mol per cm2 per second, V_tau = 90 millivolt, vS = -79.0006 millivolt, vT = -79.0006 millivolt, K_t = 10.5759 milliM, K_i = 150.69 milliM, K_e = 6.87573 milliM, Na_i = 9.75389 milliM, Na_t = 142.892 milliM, Na_e = 147.572 milliM, eta_Cl = 0.1, eta_IR = 1, eta_DR = 0.45, eta_Na = 0.1, eta_NaK = 0.1, stim_start = 0 millisecond, stim_end = 100000 millisecond, stim_period = 10 millisecond, stim_duration = 0.5 millisecond, stim_amplitude = 750 microA per cm2
  tau_K2 = {21875 if time <= 100000; 4375 if time > 100}
  tau_K3 = {21875 if time <= 100000; 4375 if time > 100}
  K_b = {6.87573 if time <= 100000; 4 if time > 100}
  I_T = 1000 / 1 * (vS - vT) / R_a
  d(vS)/dtime = (-(I_ionic_s + I_T)) / C_m
  d(vT)/dtime = (-(I_ionic_t - I_T / gam)) / C_m
  I_ionic_s = I_Cl + I_IR + I_DR + I_Na + I_NaK + I_Ca + I_bCa + I_NaCa + I_pCa + -I_HH
  I_ionic_t = I_Cl_t + I_IR_t + I_DR_t + I_Na_t + I_NaK_t + I_Ca_t + I_bCa_t + I_NaCa_t + I_pCa_t
  d(K_i)/dtime = 1 * ((-f_T) * (I_IR_t + I_DR_t + I_K_rest + (-2) * I_NaK_t) / (1000 / 1 * FF * tsi) - (I_IR + I_DR + I_K_rest + (-2) * I_NaK) / (1000 / 1 * FF * tsi2))
  d(K_t)/dtime = 1 * ((I_IR_t + I_DR_t + I_K_rest + (-2) * I_NaK_t) / (1000 / 1 * FF * tsi) - (K_t - K_e) / tau_K)
  d(K_e)/dtime = 1 * ((I_IR + I_DR + I_K_rest + (-2) * I_NaK) / (1000 / 1 * FF * tsi3) + (K_t - K_e) / tau_K2 + (K_b - K_e) / tau_K3)
  d(Na_i)/dtime = (-f_T) * (I_Na_t + I_Na_rest + 3 * I_NaK_t) / (1000 / 1 * FF * tsi) - (I_Na + I_Na_rest + 3 * I_NaK) / (1000 / 1 * FF * tsi2)
  d(Na_t)/dtime = (I_Na_t + I_Na_rest + 3 * I_NaK_t) / (1000 / 1 * FF * tsi) - (Na_t - Na_e) / tau_Na
  d(Na_e)/dtime = (I_Na + I_Na_rest + 3 * I_NaK) / (1000 / 1 * FF * tsi3) + (Na_t - Na_e) / tau_Na2
  E_K = RR * TT / FF * ln(K_e / K_i)
  E_K_t = RR * TT / FF * ln(K_t / K_i)
  Cl_i = 156.5 / (5 + exp((-FF) * E_K / (RR * TT)))
  Cl_o = 156.5 - 5 * Cl_i
  Cl_i_t = 156.5 / (5 + exp((-FF) * E_K_t / (RR * TT)))
  Cl_o_t = 156.5 - 5 * Cl_i_t
  J_K = vS * (K_i - K_e * exp((-1) * FF * vS / (RR * TT))) / (1 - exp((-1) * FF * vS / (RR * TT)))
  J_K_t = vT * (K_i - K_t * exp((-1) * FF * vT / (RR * TT))) / (1 - exp((-1) * FF * vT / (RR * TT)))
  I_HH = {stim_amplitude if time >= stim_start and time <= stim_end and time - stim_start - floor((time - stim_start) / stim_period) * stim_period <= stim_duration; otherwise 0}
Component sarco_Cl_channel
  a = 1 / (1 + exp((vS - V_a) / A_a))
  J_Cl = vS * (Cl_i - Cl_o * exp(FF * vS / (RR * TT))) / (1 - exp(FF * vS / (RR * TT)))
  g_Cl = g_Cl_bar * a^4
  I_Cl = g_Cl * J_Cl / 45
Component sarco_IR_channel
  K_R = K_e * exp((-del) * E_K * FF / (RR * TT))
  g_IR_bar = G_K * K_R^2 / (K_K + K_R^2)
  y = 1 - (1 + K_S * (1 + K_R^2 / K_K) / (S_i^2 * exp(2 * (1 - del) * vS * FF / (RR * TT))))^(-1)
  g_IR = g_IR_bar * y
  Piecewise_Val = {1 if J_K > 0; otherwise 0}
  I_IR = g_IR * Piecewise_Val * J_K / 50
Component sarco_DR_channel
  values: n = 0.0108657, h_K = 0.993341
  alpha_n = alpha_n_bar * (vS - V_n) / (1 - exp((-(vS - V_n)) / K_alpha_n))
  beta_n = beta_n_bar * exp((-(vS - V_n)) / K_beta_n)
  h_K_inf = 1 / (1 + exp((vS - V_h_K_inf) / A_h_K_inf))
  tau_h_K = 1000 * exp((-(vS + 40)) / 25.75)
  d(n)/dtime = alpha_n * (1 - n) - beta_n * n
  d(h_K)/dtime = (h_K_inf - h_K) / tau_h_K
  g_DR = g_K_bar * n^4 * h_K
  I_DR = g_DR * J_K / 50
Component sarco_Na_channel
  values: m = 0.0404575, h = 0.455242, S = 0.540748
  alpha_h = alpha_h_bar * exp((-(vS - V_h)) / K_alpha_h)
  beta_h = beta_h_bar / (1 + exp((-(vS - V_h)) / K_beta_h))
  alpha_m = alpha_m_bar * (vS - V_m) / (1 - exp((-(vS - V_m)) / K_alpha_m))
  beta_m = beta_m_bar * exp((-(vS - V_m)) / K_beta_m)
  S_inf = 1 / (1 + exp((vS - V_S_inf) / A_S_inf))
  tau_S = 8571 / (0.2 + 5.65 * ((vS + V_tau) / 100)^2)
  J_Na = vS * (Na_i - Na_e * exp((-1) * FF * vS / (RR * TT))) / (1 - exp((-1) * FF * vS / (RR * TT)))
  d(m)/dtime = alpha_m * (1 - m) - beta_m * m
  d(h)/dtime = alpha_h * (1 - h) - beta_h * h
  d(S)/dtime = (S_inf - S) / tau_S
  g_Na = g_Na_bar * m^3 * h * S
  I_Na = g_Na * J_Na / 75
Component sarco_NaK_channel
  sig = 1 / 7 * (exp(Na_e / 67.3) - 1)
  f1 = (1 + 0.12 * exp((-0.1) * vS * FF / (RR * TT)) + 0.04 * sig * exp((-vS) * FF / (RR * TT)))^(-1)
  I_NaK_bar = FF * J_NaK_bar / ((1 + K_m_K / K_e)^2 * (1 + K_m_Na / Na_i)^3)
  I_NaK = I_NaK_bar * f1
Component sarco_Ca_channel
  values: E_Ca = 50 millivolt, d = 0.00804834, S = 70 millivolt
  g_Ca0 = {0.05 if time <= 100000; 0 if time > 100}
  d_infinity = 1 / (1 + exp((-24.6 - vS) / 11.3))
  tau_d = 80 * 1 / cosh((-0.031) * (vS + 37.1))
  alpha_d = d_infinity / tau_d
  beta_d = (1 - d_infinity) / tau_d
  d(d)/dtime = alpha_d * (1 - d) - beta_d * d
  f_inf = 1 / (1 + exp((vS + S) / 7))
  g_Ca = 1.25 * g_Ca0 * vS * 1 / (exp(0.117 * vS) - 1)
  I_Ca = g_Ca * d^2 * f_inf * (vS - E_Ca)
Component sarco_Ca_background
  values: g_bca = 0 milliS per cm2
  I_bCa = g_bca * (vS - E_Ca)
Component sarco_Na_Ca_exchanger
  values: k_NaCa = 1e-05 microA per cm2, n_NaCa = 3, d_NaCa = 0, gamma = 0.2, Ca_o = 2 milliM
  I_NaCa = k_NaCa * (exp(gamma * (n_NaCa - 2) * vS * FF / (RR * TT)) * Na_i^n_NaCa * Ca_o - exp((gamma - 1) * (n_NaCa - 2) * vS * FF / (RR * TT)) * Na_e^n_NaCa * Ca_2 / 1000) / ((1 + d_NaCa * (Ca_2 / 1000 * Na_e^n_NaCa + Ca_o * Na_i^n_NaCa)) * (1 + Ca_2 / (1000 * 0.0069)))
Component sarco_Ca_pump
  values: i_CaP_max = 0.009509 microA per cm2, k_CaP = 0.0002 milliM
  I_pCa = i_CaP_max * Ca_2 / 1000 / (Ca_2 / 1000 + k_CaP)
Component t_Cl_channel
  a_t = 1 / (1 + exp((vT - V_a) / A_a))
  J_Cl_t = vT * (Cl_i_t - Cl_o_t * exp(FF * vT / (RR * TT))) / (1 - exp(FF * vT / (RR * TT)))
  g_Cl_t = g_Cl_bar * a_t^4
  I_Cl_t = 0 * eta_Cl * g_Cl_t * J_Cl_t / 45
Component t_IR_channel
  K_R_t = K_t * exp((-del) * E_K_t * FF / (RR * TT))
  g_IR_bar_t = G_K * K_R_t^2 / (K_K + K_R_t^2)
  y_t = 1 - (1 + K_S * (1 + K_R_t^2 / K_K) / (S_i^2 * exp(2 * (1 - del) * vT * FF / (RR * TT))))^(-1)
  g_IR_t = g_IR_bar_t * y_t
  I_IR_t = 0 * eta_IR * g_IR_t * J_K_t / 50
Component t_DR_channel
  values: n_t = 0.0108657, h_K_t = 0.994514
  alpha_n_t = alpha_n_bar * (vT - V_n) / (1 - exp((-(vT - V_n)) / K_alpha_n))
  beta_n_t = beta_n_bar * exp((-(vT - V_n)) / K_beta_n)
  h_K_inf_t = 1 / (1 + exp((vT - V_h_K_inf) / A_h_K_inf))
  tau_h_K_t = 1 * exp((-(vT + 40)) / 25.75)
  d(n_t)/dtime = alpha_n_t * (1 - n_t) - beta_n_t * n_t
  d(h_K_t)/dtime = (h_K_inf_t - h_K_t) / tau_h_K_t
  g_DR_t = g_K_bar * n_t^4 * h_K_t
  I_DR_t = 0 * eta_DR * g_DR_t * J_K_t / 50
Component t_Na_channel
  values: m_t = 0.0404575, h_t = 0.455242, S_t = 0.541026
  alpha_h_t = alpha_h_bar * exp((-(vT - V_h)) / K_alpha_h)
  beta_h_t = beta_h_bar / (1 + exp((-(vT - V_h)) / K_beta_h))
  alpha_m_t = alpha_m_bar * (vT - V_m) / (1 - exp((-(vT - V_m)) / K_alpha_m))
  beta_m_t = beta_m_bar * exp((-(vT - V_m)) / K_beta_m)
  S_inf_t = 1 / (1 + exp((vT - V_S_inf) / A_S_inf))
  tau_S_t = 8571 / (0.2 + 5.65 * ((vT + V_tau) / 100)^2)
  J_Na_t = vT * (Na_i - Na_t * exp((-1) * FF * vT / (RR * TT))) / (1 - exp((-1) * FF * vT / (RR * TT)))
  d(m_t)/dtime = alpha_m_t * (1 - m_t) - beta_m_t * m_t
  d(h_t)/dtime = alpha_h_t * (1 - h_t) - beta_h_t * h_t
  d(S_t)/dtime = (S_inf_t - S_t) / tau_S_t
  g_Na_t = g_Na_bar * m_t^3 * h_t * S_t
  I_Na_t = 0 * eta_Na * g_Na_t * J_Na_t / 75
Component t_NaK_channel
  sig_t = 1 / 7 * (exp(Na_t / 67.3) - 1)
  f1_t = (1 + 0.12 * exp((-0.1) * vT * FF / (RR * TT)) + 0.04 * sig_t * exp((-vT) * FF / (RR * TT)))^(-1)
  I_NaK_bar_t = FF * J_NaK_bar / ((1 + K_m_K / K_t)^2 * (1 + K_m_Na / Na_i)^3)
  I_NaK_t = 0 * eta_NaK * I_NaK_bar_t * f1_t
Component t_Ca_channel
  values: g_Ca0_t = 0.05 milliS per cm2, E_Ca = 50 millivolt, d_t = 0.00804834
  d_t_infinity = 1 / (1 + exp((-24.6 - vT) / 11.3))
  tau_d_t = 80 * 1 / cosh((-0.031) * (vT + 37.1))
  alpha_d_t = d_t_infinity / tau_d_t
  beta_d_t = (1 - d_t_infinity) / tau_d_t
  d(d_t)/dtime = alpha_d_t * (1 - d_t) - beta_d_t * d_t
  g_Ca_t = g_Ca0_t * vT * 1 / (exp(0.117 * vT) - 1)
  I_Ca_t = 0 * g_Ca_t * d_t^2 * (vT - E_Ca)
Component t_Ca_background
  values: g_bca_t = 0.00025 milliS per cm2
  I_bCa_t = 0 * g_bca_t * (vT - E_Ca)
Component t_Na_Ca_exchanger
  values: k_NaCa = 1e-05 microA per cm2, n_NaCa = 3, d_NaCa = 0, gamma = 0.2, Ca_o = 2 milliM
  I_NaCa_t = 0 * k_NaCa * (exp(gamma * (n_NaCa - 2) * vT * FF / (RR * TT)) * Na_i^n_NaCa * Ca_o - exp((gamma - 1) * (n_NaCa - 2) * vT * FF / (RR * TT)) * Na_e^n_NaCa * Ca_1 / 1000) / ((1 + d_NaCa * (Ca_1 / 1000 * Na_e^n_NaCa + Ca_o * Na_i^n_NaCa)) * (1 + Ca_1 / (1000 * 0.0069)))
Component t_Ca_pump
  values: i_CaP_max = 0.009509 microA per cm2, k_CaP = 0.0002 milliM
  I_pCa_t = 0 * i_CaP_max * Ca_1 / 1000 / (Ca_1 / 1000 + k_CaP)
Component sternrios
  values: O_0 = 1.7247e-06, O_1 = 6.50397e-06, O_2 = 9.19759e-06, O_3 = 5.78079e-06, O_4 = 1.36248e-06, k_L = 0.002 per millisecond, k_Lm = 1000 per millisecond, f = 0.2, alpha1 = 0.2 per millisecond, K = 4.5 millivolt, Vbar = -20 millivolt, C_0 = 0.862351, C_1 = 0.130079, C_2 = 0.00735807, C_3 = 0.000184985, C_4 = 1.74398e-06
  k_C = 0.5 * alpha1 * exp((vT - Vbar) / (8 * K))
  k_Cm = 0.5 * alpha1 * exp((Vbar - vT) / (8 * K))
  d(C_0)/dtime = (-k_L) * C_0 + k_Lm * O_0 + (-4) * k_C * C_0 + k_Cm * C_1
  d(O_0)/dtime = k_L * C_0 + (-k_Lm) * O_0 + (-4) * k_C * O_0 / f + f * k_Cm * O_1
  d(C_1)/dtime = 4 * k_C * C_0 + (-k_Cm) * C_1 + (-k_L) * C_1 / f + f * k_Lm * O_1 + (-3) * k_C * C_1 + 2 * k_Cm * C_2
  d(O_1)/dtime = k_L * C_1 / f + (-k_Lm) * f * O_1 + 4 * k_C * O_0 / f + (-f) * k_Cm * O_1 + (-3) * k_C * O_1 / f + 2 * f * k_Cm * O_2
  d(C_2)/dtime = 3 * k_C * C_1 + (-2) * k_Cm * C_2 + (-k_L) * C_2 / f^2 + f^2 * k_Lm * O_2 + (-2) * k_C * C_2 + 3 * k_Cm * C_3
  d(O_2)/dtime = 3 * k_C * O_1 / f + (-2) * f * k_Cm * O_2 + k_L * C_2 / f^2 + (-k_Lm) * f^2 * O_2 + (-2) * k_C * O_2 / f + 3 * f * k_Cm * O_3
  d(C_3)/dtime = 2 * k_C * C_2 + (-3) * k_Cm * C_3 + (-k_L) * C_3 / f^3 + k_Lm * f^3 * O_3 + (-k_C) * C_3 + 4 * k_Cm * C_4
  d(O_3)/dtime = k_L * C_3 / f^3 + (-k_Lm) * f^3 * O_3 + 2 * k_C * O_2 / f + (-3) * k_Cm * f * O_3 + (-k_C) * O_3 / f + 4 * f * k_Cm * O_4
  d(C_4)/dtime = k_C * C_3 + (-4) * k_Cm * C_4 + (-k_L) * C_4 / f^4 + k_Lm * f^4 * O_4
  d(O_4)/dtime = k_C * O_3 / f + (-4) * f * k_Cm * O_4 + k_L * C_4 / f^4 + (-k_Lm) * f^4 * O_4
Component razumova
  values: nu_SR = 4.875 micromolar per millisecond micrometre3, K_SR = 1 micromolar, L_e = 2e-05 micrometre3 per millisecond, tau_R = 0.75 micrometre3 per millisecond, tau_SR_R = 0.75 micrometre3 per millisecond, L_x = 1.1 micrometre, R_R = 0.5 micrometre, SR_fract = 0.05, k_T_on = 0.04425 per micromolar per millisecond, k_T_off = 0.115 per millisecond, T_tot = 140 micromolar, k_P_on = 0.0417 per micromolar per millisecond, k_P_off = 0.0005 per millisecond, P_tot = 1500 micromolar, k_Mg_on = 3.3e-05 per micromolar per millisecond, k_Mg_off = 0.003 per millisecond, k_Cs_on = 4e-06 per micromolar per millisecond, k_Cs_off = 0.005 per millisecond, Cs_tot = 31000 micromolar, k_CATP_on = 0.15 per micromolar per millisecond, k_CATP_off = 30 per millisecond, k_MATP_on = 0.0015 per micromolar per millisecond, k_MATP_off = 0.15 per millisecond, tau_ATP = 0.375 micrometre3 per millisecond, tau_Mg = 1.5 micrometre3 per millisecond, k_0_on = 0 per millisecond, k_0_off = 0.15 per millisecond, k_Ca_on = 0.15 per millisecond, k_Ca_off = 0.05 per millisecond, f_o = 1.5 per millisecond, f_p = 15 per millisecond, h_o = 0.24 per millisecond, h_p = 0.18 per millisecond, g_o = 0.12 per millisecond, b_p = 2.867e-05 per millisecond, k_p = 3.62e-06 micrometre3 per millisecond, A_p = 1 per milliM3 per millisecond, B_p = 0.0001 per milliM2 per millisecond, PP = 6 milliM2, Ca_1 = 0.313818 micromolar, Ca_SR1 = 201.459 micromolar, Ca_2 = 0.0717221 micromolar, Ca_SR2 = 201.889 micromolar, Ca_T_2 = 3.7354 micromolar, Ca_P1 = 1053.78 micromolar, Ca_P2 = 525.832 micromolar, Mg_P1 = 405.955 micromolar, Mg_P2 = 886.273 micromolar, Ca_Cs1 = 4302.68 micromolar, Ca_Cs2 = 4310.58 micromolar, Ca_ATP1 = 0.662944 micromolar, Ca_ATP2 = 0.287943 micromolar, Mg_ATP1 = 7212.85 micromolar, Mg_ATP2 = 7212.86 micromolar, ATP1 = 786.491 micromolar, ATP2 = 786.855 micromolar, Mg1 = 916.676 micromolar, Mg2 = 916.673 micromolar, Ca_CaT2 = 0.0540922 micromolar, D_0 = 0.0161081 micromolar, D_1 = 0.0214551 micromolar, D_2 = 0.0495875 micromolar, A_1 = 0.00492722 micromolar, A_2 = 0.00394178 micromolar, P = 0.0166815 milliM, P_SR = 0.0167117 milliM, P_C_SR = 4.74748e-320 milliM, i2 = 300 micrometre3 per millisecond
  V_o = 0.95 * L_x * pi * R_R^2
  V_1 = 0.01 * V_o
  V_2 = 0.99 * V_o
  V_SR = SR_fract * L_x * pi * R_R^2
  V_SR1 = 0.01 * V_SR
  V_SR2 = 0.99 * V_SR
  T_0 = T_tot + -Ca_T_2 + -Ca_CaT2 + -D_0 + -D_1 + -D_2 + -A_1 + -A_2
  d(Ca_1)/dtime = i2 * (O_0 + O_1 + O_2 + O_3 + O_4) * (Ca_SR1 - Ca_1) / V_1 - nu_SR * Ca_1 / (Ca_1 + K_SR) / V_1 + L_e * (Ca_SR1 - Ca_1) / V_1 + (-tau_R) * (Ca_1 - Ca_2) / V_1 + -(k_P_on * Ca_1 * (P_tot + -Ca_P1 + -Mg_P1) + (-k_P_off) * Ca_P1) + -(k_CATP_on * Ca_1 * ATP1 + (-k_CATP_off) * Ca_ATP1) + (I_Ca_t + I_bCa_t + I_pCa_t + (-2) * I_NaCa_t) / (FF * tsi)
  d(Ca_SR1)/dtime = (-i2) * (O_0 + O_1 + O_2 + O_3 + O_4) * (Ca_SR1 - Ca_1) / V_SR1 + nu_SR * Ca_1 / (Ca_1 + K_SR) / V_SR1 + (-L_e) * (Ca_SR1 - Ca_1) / V_SR1 + (-tau_SR_R) * (Ca_SR1 - Ca_SR2) / V_SR1 + -(k_Cs_on * Ca_SR1 * (Cs_tot - Ca_Cs1) + (-k_Cs_off) * Ca_Cs1)
  d(Ca_2)/dtime = (-nu_SR) * Ca_2 / (Ca_2 + K_SR) / V_2 + L_e * (Ca_SR2 + -Ca_2) / V_2 + tau_R * (Ca_1 - Ca_2) / V_2 + -(k_T_on * Ca_2 * T_0 + (-k_T_off) * Ca_T_2 + k_T_on * Ca_2 * Ca_T_2 + (-k_T_off) * Ca_CaT2 + k_T_on * Ca_2 * D_0 + (-k_T_off) * D_1 + k_T_on * Ca_2 * D_1 + (-k_T_off) * D_2) + -(k_P_on * Ca_2 * (P_tot + -Ca_P2 + -Mg_P2) + (-k_P_off) * Ca_P2) + -(k_CATP_on * Ca_2 * ATP2 + (-k_CATP_off) * Ca_ATP2) + (-f_T) * (I_Ca_t + I_bCa_t + I_pCa_t + (-2) * I_NaCa_t) / (FF * tsi) - (I_Ca + I_bCa + I_pCa + (-2) * I_NaCa) / (FF * tsi2)
  Piecewise_Val_1 = {1 if P_SR * 0.001 / 1 * Ca_SR2 - PP > 0; otherwise 0}
  Piecewise_Val_2 = {1 if PP - P_SR * 0.001 / 1 * Ca_SR2 > 0; otherwise 0}
  d(Ca_SR2)/dtime = nu_SR * Ca_2 / (Ca_2 + K_SR) / V_SR2 + (-L_e) * (Ca_SR2 + -Ca_2) / V_SR2 + tau_SR_R * (Ca_SR1 + -Ca_SR2) / V_SR2 + -(k_Cs_on * Ca_SR2 * (Cs_tot + -Ca_Cs2) + (-k_Cs_off) * Ca_Cs2) - 1000 / 1 * (A_p * (P_SR * 0.001 / 1 * Ca_SR2 - PP) * Piecewise_Val_1 * 0.001 / 1 * P_SR * Ca_SR2 - B_p * P_C_SR * (PP - P_SR * 0.001 / 1 * Ca_SR2) * Piecewise_Val_2)
  d(Ca_T_2)/dtime = k_T_on * Ca_2 * T_0 + (-k_T_off) * Ca_T_2 + (-k_T_on) * Ca_2 * Ca_T_2 + k_T_off * Ca_CaT2 + (-k_0_on) * Ca_T_2 + k_0_off * D_1
  d(Ca_P1)/dtime = k_P_on * Ca_1 * (P_tot + -Ca_P1 + -Mg_P1) + (-k_P_off) * Ca_P1
  d(Ca_P2)/dtime = k_P_on * Ca_2 * (P_tot + -Ca_P2 + -Mg_P2) + (-k_P_off) * Ca_P2
  d(Mg_P1)/dtime = k_Mg_on * (P_tot + -Ca_P1 + -Mg_P1) * Mg1 + (-k_Mg_off) * Mg_P1
  d(Mg_P2)/dtime = k_Mg_on * (P_tot + -Ca_P2 + -Mg_P2) * Mg2 + (-k_Mg_off) * Mg_P2
  d(Ca_Cs1)/dtime = k_Cs_on * Ca_SR1 * (Cs_tot + -Ca_Cs1) + (-k_Cs_off) * Ca_Cs1
  d(Ca_Cs2)/dtime = k_Cs_on * Ca_SR2 * (Cs_tot + -Ca_Cs2) + (-k_Cs_off) * Ca_Cs2
  d(Ca_ATP1)/dtime = k_CATP_on * Ca_1 * ATP1 + (-k_CATP_off) * Ca_ATP1 + (-tau_ATP) * (Ca_ATP1 + -Ca_ATP2) / V_1
  d(Ca_ATP2)/dtime = k_CATP_on * Ca_2 * ATP2 + (-k_CATP_off) * Ca_ATP2 + tau_ATP * (Ca_ATP1 + -Ca_ATP2) / V_2
  d(Mg_ATP1)/dtime = k_MATP_on * Mg1 * ATP1 + (-k_MATP_off) * Mg_ATP1 + (-tau_ATP) * (Mg_ATP1 + -Mg_ATP2) / V_1
  d(Mg_ATP2)/dtime = k_MATP_on * Mg2 * ATP2 + (-k_MATP_off) * Mg_ATP2 + tau_ATP * (Mg_ATP1 + -Mg_ATP2) / V_2
  d(ATP1)/dtime = -(k_CATP_on * Ca_1 * ATP1 + (-k_CATP_off) * Ca_ATP1) + -(k_MATP_on * Mg1 * ATP1 + (-k_MATP_off) * Mg_ATP1) + (-tau_ATP) * (ATP1 + -ATP2) / V_1
  d(ATP2)/dtime = -(k_CATP_on * Ca_2 * ATP2 + (-k_CATP_off) * Ca_ATP2) + -(k_MATP_on * Mg2 * ATP2 + (-k_MATP_off) * Mg_ATP2) + tau_ATP * (ATP1 + -ATP2) / V_2
  d(Mg1)/dtime = -(k_Mg_on * (P_tot + -Ca_P1 + -Mg_P1) * Mg1 + (-k_Mg_off) * Mg_P1) + -(k_MATP_on * Mg1 * ATP1 + (-k_MATP_off) * Mg_ATP1) + (-tau_Mg) * (Mg1 + -Mg2) / V_1
  d(Mg2)/dtime = -(k_Mg_on * (P_tot + -Ca_P2 + -Mg_P2) * Mg2 + (-k_Mg_off) * Mg_P2) + -(k_MATP_on * Mg2 * ATP2 + (-k_MATP_off) * Mg_ATP2) + tau_Mg * (Mg1 + -Mg2) / V_2
  d(Ca_CaT2)/dtime = k_T_on * Ca_2 * Ca_T_2 + (-k_T_off) * Ca_CaT2 + (-k_Ca_on) * Ca_CaT2 + k_Ca_off * D_2
  d(D_0)/dtime = (-k_T_on) * Ca_2 * D_0 + k_T_off * D_1 + k_0_on * T_0 + (-k_0_off) * D_0
  d(D_1)/dtime = k_T_on * Ca_2 * D_0 + (-k_T_off) * D_1 + k_0_on * Ca_T_2 + (-k_0_off) * D_1 + (-k_T_on) * Ca_2 * D_1 + k_T_off * D_2
  d(D_2)/dtime = k_T_on * Ca_2 * D_1 + (-k_T_off) * D_2 + k_Ca_on * Ca_CaT2 + (-k_Ca_off) * D_2 + (-f_o) * D_2 + f_p * A_1 + g_o * A_2
  d(A_1)/dtime = f_o * D_2 + (-f_p) * A_1 + h_p * A_2 + (-h_o) * A_1
  d(A_2)/dtime = (-h_p) * A_2 + h_o * A_1 + (-g_o) * A_2
  d(P)/dtime = 0.001 / 1 * (h_o * A_1 - h_p * A_2) + (-1) * b_p * P + (-1) * k_p * (P - P_SR) / V_2
  d(P_SR)/dtime = k_p * (P - P_SR) / V_SR2 - 1 * (A_p * (P_SR * 0.001 / 1 * Ca_SR2 - PP) * Piecewise_Val_1 * 0.001 / 1 * P_SR * Ca_SR2 - B_p * P_C_SR * (PP - P_SR * 0.001 / 1 * Ca_SR2) * Piecewise_Val_2)
  d(P_C_SR)/dtime = 1 * (A_p * (P_SR * 0.001 / 1 * Ca_SR2 - PP) * Piecewise_Val_1 * 0.001 / 1 * P_SR * Ca_SR2 - B_p * P_C_SR * (PP - P_SR * 0.001 / 1 * Ca_SR2) * Piecewise_Val_2)

This is A mathematical model of fatigue in skeletal muscle force contraction (CellML model).

Publication: PMID 18080210

This cellML model is known to run in OpenCell, JSIM and COR to recreate the published results. The units have been checked in COR and they are consistent in as much as they are known to be equivalent. This particular version of the CellML model represents fast twitch muscle.
Abstract: The ability for muscle to repeatedly generate force is limited by fatigue. The cellular mechanisms behind muscle fatigue are complex and potentially include breakdown at many points along the excitation
The original paper reference is cited below:
A mathematical model of fatigue in skeletal muscle force contraction, Paul R. Shorten, Paul OJournal of Muscle Research and Cell Motility, 28, 293-313. PubMed ID: 18080210